Pimeloyl-CoA biosynthesis in Methanococcus vannielii (strain ATCC 35089 / DSM 1224 / JCM 13029 / OCM 148 / SB)

Class: Metabolic intermediate metabolism

Sub-pathway: pimeloyl-CoA from pimelate
Step 1 of 1: 6-carboxyhexanoate--CoA ligase, gene bioW (Mevan_0887), UniProt A6UQM0, EC 6.2.1.14
  heptanedioate + ATP + CoA = 6-carboxyhexanoyl-CoA + AMP + diphosphate [RHEA:14781]
  Cofactors: Mg(2+)
  Function: Catalyzes the transformation of pimelate into pimeloyl-CoA with concomitant hydrolysis of ATP to AMP.
  Evidence for the pathway: by sequence model
